ArsAB, a Novel Enzyme from Sporomusa ovata Activates Phenolic Bases for Adenosylcobamide Biosynthesis
ArsAB, a Novel Enzyme from Sporomusa ovata Activates Phenolic Bases for Adenosylcobamide Biosynthesis. Chi Ho Chan, et al. Mol Microbiol. ;81(4):952-967. PMC3182833, F2

For simplicity purposes, the corrin ring is represented as a rhomboid, and lower ligands hydroxyl groups or water molecules are not shown. AdoCby, adenosylcobyric acid; AdoCbi-P, adenosylcobinamide-phosphate; AdoCbi-GDP, adenosylcobinamide-GDP; AdoCbl-P, adenosylcobalamin-phosphate; AdoCbl, adenosylcobalamin; AP-P, aminopropanol phosphate; DMB, 5, 6-dimethylbenzimidazole; NaMN, nicotinate mononucleotide. CbiP (AdoCby synthase) and CbiB (AdoCbiP synthetase) catalyze the last two steps of the de novo corrin ring biosynthetic pathway. CobU (AdoCbi kinase/AdoCbi-P guanylyltransferase), CobS (AdoCbl-P synthase), CobT, NaMN:DMB phosphoribosyltransferase, and CobC (AdoCbl-P phosphatase) comprise the nucleotide loop assembly pathway, also known as the late steps. CobA (ATP :Co(I)rrinoid adenosylytransferase) is the housekeeping corrinoid adenosylating enzyme required for de novo corrin ring biosynthesis, and for the salvaging of incomplete corrinoids like cobinamide. The phenolic substrates for ArsAB and the resulting Cbas synthesized using the α-phenolic-ribotide products are highlighted in black and white. Structures of O-glycosidic phenolic ligands are shown next to corresponding cobamide name. Phenolic ligands do not form a coordination bond with the Co ion of the ring.
